adenylosuccinate synthase (EC 6.3.4.4): catalytic mechanism

Adenylosuccinate synthetase is an essential enzyme in Escherichia coli and many other forms of life, catalysing the first committed step in de novo biosyntheses of AMP: The catalytic mechanism proceeds with the initial formation of 6-phosphoryl-IMP by nucleophilic attack of the 6-oxo group of IMP on the gamma-phosphorus atom of GTP, followed by the nucleophilic displacement of the 6-phosphoryl group by L -aspartate to form adenylosuccinate.
Reference protein: Adenylosuccinate synthetase, purA (P0A7D4) of Escherichia coli (strain K12)
Reaction: IMP(2-) (CHEBI:58053) + GTP(4-) (CHEBI:37565) + L-aspartate(1-) (CHEBI:29991) => N(6)-(1,2-dicarboxylatoethyl)-AMP(4-) (CHEBI:57567) + GDP(3-) (CHEBI:58189) + 2 hydron (CHEBI:15378) + hydrogenphosphate (CHEBI:43474)

Mechanism proposal 1 (rating 3 of 3): There is a two-step nature of the reaction. Four residues are essential for the reaction: Asp13, His41 and Gln224 and Lys16 . Asp13 acts first as a catalytic base, removing a proton from the N1 atom of IMP, while His41 acts as an acid, protonating the beta-phosphoryl group of GTP which then becomes the leaving group. It is suggested that once the IMP-6-phosphoryl intermediate is formed, as a response to binding aspartate the active site alters: Asp13 moves to be co-ordinated by the Mg2+ ion, transforming it into an acid, while His41 rotates to interact with the 6-phosphoryl group instead of the GDP phosphate. Both of these changes facilitate the displacement of phosphate by aspartate. Throughout the reaction Gln224 is positioned to H-bond to the 6-0 atom of IMP, stabilising the negative charge that develops on it. Similarly Lys16 hydrogen bonds with the 6-phosphoryl group of the intermediate.
Step 1. Asp13 deprotonates IMP with concomitant tautomerisation to give the oxyanion, which is stabilised by a hydrogen bond from Gln224. Activated IMP is produced. His41 and Mg stabilise the GTP.
Step 2. Activated IMP acts as a nucleophile and attacks the gamma-phosphate of GTP in a substitution reaction. GDP and phosphorylated IMP are produced. His41 and Mg stabilise the GTP, Asp13 and Gln223 stabilise the activated IMP.
Step 3. The amine nitrogen of L-aspartate acts as a nucleophile upon the C6 of the phosphorylated IMP in a substitution reaction at an aromatic species. The IMP intermediate is dephosphorylated. The liberated phosphate group accepts a proton from the stabilising His41. Asp13 and Gln223 continue to stabilise the IMP intermediate.
Step 4. Inferred return step in which His41 deprotonates the bound phosphate, which in turn deprotonates Asp13. It is assumed that the positive nitrogen of the product loses its extra proton to either one of the carboxylate groups (shown) or bulk solvent.
Chemical components: intermediate terminated, aromatic bimolecular nucleophilic substitution, inferred reaction step, overall product formed, bimolecular nucleophilic substitution, native state of enzyme regenerated, proton relay, assisted tautomerisation (not keto-enol), intermediate collapse, dephosphorylation, overall reactant used, intermediate formation, proton transfer
References: Residues Essential for Catalysis and Stability of the Active Site of Escherichia coli Adenylosuccinate Synthetase as Revealed by Directed Mutation and Kinetics (PMID:9115248); Mechanistic Implications from Crystalline Complexes of Wild-Type and Mutant Adenylosuccinate Synthetases fromEscherichia coli†,‡ (PMID:10346917); Relationship of Conserved Residues in the IMP Binding Site to Substrate Recognition and Catalysis in Escherichia coliAdenylosuccinate Synthetase (PMID:9202000); Structure–Function Studies of Adenylosuccinate Synthetase from Escherichia coli (PMID:10496970); Site-directed mutagenesis of the phosphate-binding consensus sequence in Escherichia coli adenylosuccinate synthetase. (PMID:1733940); Cavitation as a Mechanism of Substrate Discrimination by Adenylosuccinate Synthetases†,‡ (PMID:16981730); Determinants of L-Aspartate and IMP Recognition inEscherichia coli Adenylosuccinate Synthetase (PMID:11781326); IMP Alone Organizes the Active Site of Adenylosuccinate Synthetase from Escherichia coli (PMID:11741996); Entrapment of 6-Thiophosphoryl-IMP in the Active Site of Crystalline Adenylosuccinate Synthetase from Escherichia coli (PMID:9182542)

Catalytic residues:
- Asp14 (Asp13 in PDB 1gim chain A, CATH 3.40.440.10): electrostatic stabiliser, hydrogen bond acceptor, hydrogen bond donor, metal ligand, proton acceptor, proton donor
- Lys17 (Lys16 in PDB 1gim chain A, CATH 3.40.440.10): electrostatic stabiliser, hydrogen bond donor
- Gln225 (Gln224 in PDB 1gim chain A, CATH 3.40.440.10): electrostatic stabiliser, hydrogen bond donor
- Gly41 (Gly40 in PDB 1gim chain A, CATH 3.40.440.10), main-C: metal ligand
- His42 (His41 in PDB 1gim chain A, CATH 3.40.440.10): electrostatic stabiliser, hydrogen bond acceptor, hydrogen bond donor, proton acceptor, proton donor
